Reaction: ATP + beta-Alanine + N(pai)-Methyl-L-histidine <-> ADP + Phosphate + beta-Alanyl-N(pai)-methyl-L-histidine (SABIO-RK)

Gallus gallus: carnosine synthase (EC 6.3.2.11), CARNS1 (D3KCC4). Source: Molecular identification of carnosine synthase as ATP-grasp domain-containing protein 1 (ATPGD1) (PMID 20097752).
  - N(pai)-Methyl-L-histidine + beta-Alanine + ATP => Phosphate + beta-Alanyl-N(pai)-methyl-L-histidine + ADP; tissue breast muscle; 37 °C; concentration(beta-Alanine) 1e-06 M, concentration(ATP) 0.003 M, Km(N(pai)-Methyl-L-histidine) 0.00039 M, Vmax 5.85e-08 mol s^-1 g^-1, kcat/Km(N(pai)-Methyl-L-histidine) 15 M^-1 s^-1
Homo sapiens: carnosine synthase (EC 6.3.2.11), CARNS1 (A5YM72). Source: Molecular identification of carnosine synthase as ATP-grasp domain-containing protein 1 (ATPGD1) (PMID 20097752).
  - beta-Alanine + ATP + N(pai)-Methyl-L-histidine => beta-Alanyl-N(pai)-methyl-L-histidine + Phosphate + ADP; tissue brain; recombinant; 37 °C; Vmax 1.033e-08 mol s^-1 g^-1, kcat/Km(N(pai)-Methyl-L-histidine) 0.1 M^-1 s^-1, concentration(beta-Alanine) 1e-06 M, Km(N(pai)-Methyl-L-histidine) 0.0247 M, concentration(ATP) 0.003 M
Mus musculus: carnosine synthase (EC 6.3.2.11), Carns1 (Q6ZPS2). Source: Molecular identification of carnosine synthase as ATP-grasp domain-containing protein 1 (ATPGD1) (PMID 20097752).
  - N(pai)-Methyl-L-histidine + ATP + beta-Alanine => ADP + beta-Alanyl-N(pai)-methyl-L-histidine + Phosphate; tissue muscle; recombinant; 37 °C; concentration(beta-Alanine) 1e-06 M, concentration(ATP) 0.003 M, Vmax 1.1e-08 mol s^-1 g^-1, kcat/Km(N(pai)-Methyl-L-histidine) 0.3 M^-1 s^-1, Km(N(pai)-Methyl-L-histidine) 0.00451 M